# BirA regulon

Organism: Saccharophagus degradans 2-40
Source: RegPrecise 3
Regulator type: Transcription factor
Regulation mode: repressor
Size: 4 genes in 2 operons
Method: comparative genomics reconstruction; positions are relative to the first gene's start codon

Regulated operons:
Operon COG1040
  Site: CTGTCAACC-(15)-GGTTTACAA at -33 (score 9)
  COG1040 (Sde_3140): Competence protein F homolog, phosphoribosyltransferase domain
Operon bioB-Sde_3138-bioHC
  Site: TTGTAAACC-(15)-GGTTGACAG at -90 (score 9)
  bioB (Sde_3139): Biotin synthase (EC 2.8.1.6)
  Sde_3138: 8-amino-7-oxononanoate synthase
  bioHC (Sde_3137): Biotin synthesis protein BioH / Biotin synthesis protein BioC

Biological process: Biotin biosynthesis
Effector: Biotin
Regulator family: BirA
Regulator locus tag: Sde_0915
Regulog: BirA - Oceanospirillales/Alteromonadales
